Rps16: innate immunity interactions
Curated in InnateDB. Organism: Mus musculus.

- Eed physically associates with Rps16 (physical association). coimmunoprecipitation, stem cell, embryo, PMID 24457600